Pathway figure: AMP-activated protein kinase (AMPK) plays a double-edged role in cancer
Paper: Dissecting the role of AMP-activated protein kinase in human diseases. Jin Li, et al. Acta Pharm Sin B. 2017 May;7(3):249-259. PMC5430814, F1

Caption: AMP-activated protein kinase (AMPK) plays a double-edged role in cancer. AMPK stimulation promotes activation of tumor repressor p53, increases cyclin-dependent kinase inhibitor p27, decreases cyclin A and cyclin B1, and suppresses ras and B-raf signaling pathway, resulting in cell cycle arrest and impaired cell proliferation. AMPK can induce phosphorylation of TSC2 and raptor to suppress mTOCR1 dependent protein synthesis and activate Hippo pathway to inhibit cell growth. The reduced HIF-1α transcription activity mediated by AMPK activation leads to the block of Warburg effect and the decreased energy supply, contributing to inhibition of tumor cell growth in further. Thus, AMPK may exert its anticancer activities through multiple approaches mentioned above. However, AMPK may also cooperate with either oncogenes or loss of tumor repressors to promote tumorigenesis.
